# complement component (3b/4b) receptor 1
KEGG ortholog K04011
Symbol: CR1, CD35

[Pathways]
- Phagosome (map04145)
- Complement and coagulation cascades (map04610)
- Neutrophil extracellular trap formation (map04613)
- Hematopoietic cell lineage (map04640)
- Legionellosis (map05134)
- Leishmaniasis (map05140)
- Malaria (map05144)
- Tuberculosis (map05152)

[Diseases]
- Malaria (H00361)

[Functional classification]
- KEGG Orthology (KO) > Brite Hierarchies > Protein families: genetic information processing > Membrane trafficking
- KEGG Orthology (KO) > Brite Hierarchies > Protein families: signaling and cellular processes > CD molecules
- Membrane trafficking > Endocytosis > Phagocytosis > Integrins (complement receptors)
- CD molecules > Proteins

[Genes in model organisms]
- Homo sapiens (human): CR1, CR1L
- Mus musculus (house mouse): Cr1l
- Rattus norvegicus (rat): Cr1l

[Cross-references]
- GO: 0004877 0001861

[References]
- Klickstein LB et al. Identification of distinct C3b and C4b recognition sites in the human C3b/C4b receptor (CR1, CD35) by deletion mutagenesis. J Exp Med 168:1699-717 (1988) PMID:2972794
- Ogembo JG et al. Human complement receptor type 1/CD35 is an Epstein-Barr Virus receptor. Cell Rep 3:371-85 (2013) doi:10.1016/j.celrep.2013.01.023
